Organism: Mus musculus

Ligands in cell-cell communication lists:
5-HT-DOPA (made or released through Ddc): listed by CellChatDB v2; SerotoninDopamin signalling; non-protein signaling
Adcyap1 (Pituitary adenylate cyclase-activating polypeptide): listed by NicheNet v1; predicted
Adm (Pro-adrenomedullin): listed by NicheNet v1; predicted
Adm2 (Protein ADM2): listed by NicheNet v1; predicted
Avp (Vasopressin-neurophysin 2-copeptin): listed by NicheNet v1; predicted
Calca (Calcitonin gene-related peptide 1): listed by NicheNet v1; predicted
Calcb (Calcitonin gene-related peptide 2): listed by NicheNet v1; predicted
Cga (Glycoprotein hormones alpha chain): listed by NicheNet v1; predicted
Crh (Corticotropin-releasing hormone): listed by NicheNet v1; predicted
DA (made or released through Th+Ddc+Slc18a1+Slc18a2): listed by NeuronChatDB; Neurotransmitter
Ddc+Slc18a1: listed by CellChatDB v2; Dopamine signalling; non-protein signaling; PMID 33750903, 35679960, 15521361
Ddc+Slc18a2: listed by CellChatDB v2; Dopamine signalling; non-protein signaling; PMID 33750903, 35679960, 15521361
Ddc+Slc6a3: listed by CellChatDB v2; Dopamine signalling; non-protein signaling; PMID 33750903, 35679960, 15521361
Dopamine: listed by MEBOCOST; metabolite receptor; PMID 33017522, 30967134, 12047334, 24909515
Fshb (Follitropin subunit beta): listed by NicheNet v1; predicted
Gcg (Pro-glucagon): listed by NicheNet v1; predicted
Ghrh (Somatoliberin): listed by NicheNet v1; predicted
Gip (Gastric inhibitory polypeptide): listed by NicheNet v1; predicted
Iapp (Islet amyloid polypeptide): listed by NicheNet v1; predicted
Insl3 (Insulin-like 3): listed by NicheNet v1; predicted
Lhb (Lutropin subunit beta): listed by NicheNet v1; predicted
Pomc (Pro-opiomelanocortin): listed by NicheNet v1; predicted
Pth (Parathyroid hormone): listed by NicheNet v1; predicted
Pthlh (Parathyroid hormone-related protein): listed by NicheNet v1; predicted
Rln1 (Prorelaxin 1): listed by NicheNet v1; predicted
Rln3 (Relaxin-3): listed by NicheNet v1; predicted
Sct (Secretin): listed by NicheNet v1; predicted
Serotonin: listed by MEBOCOST; metabolite receptor
Tshb (Thyrotropin subunit beta): listed by NicheNet v1; predicted
Vip (VIP peptides): listed by NicheNet v1; predicted

Receptor: Drd1
Protein name: Dopamine receptor D1